Regulated operon: ydbO
Organism: Bacillus subtilis 168
Source: DBTBS 4.1

Genes
Genes Synonyms Direction Genome position Function COG ID
ydbO
+ 506866..507738 COG0053P

Operon evidence: upstream and downstream genes are on the opposite strand
Reference:

Promoters

No Data

Terminator

Terminator sequence Absolute position Position from stop codon Free energy [kcal/mol] Downstream of
AAATTCAGTCACTTCTTCAGGCGTTTTGGCATTGGCGCTGTGAAGGTGAGCTGTTTTTTCACCGTTCT
     >>>>>>>>>>>>>>>>>>>>        <<<<<<<<<<<<<<<<<<<<
507779..507826
41..88
-20.1
ydbO
